# ASIL2 regulon

Organism: Arabidopsis thaliana
Source: AGRIS AtRegNet

Targets (2):
- VND7 (AT1G71930), vascular related NAC-domain protein 7: direct, Taylor-Teeples et al. 2014, PMID 25533953
- C4H (AT2G30490), cinnamate-4-hydroxylase: direct, Taylor-Teeples et al. 2014, PMID 25533953

Regulator gene: AT3G14180, sequence-specific DNA binding transcription factor
